RAB1C (Homo sapiens): relations recorded in Comparative Toxicogenomics Database

RAB1C is affected by (-)-epigallocatechin 3-gallate [PMID 22079256, 31195006]; potassium chromate [PMID 22079256].